Organism: Staphylococcus aureus (strain N315)

Sub-pathway: (S)-dihydroorotate from bicarbonate
Step 1 of 3: Carbamoyl phosphate synthase small chain, gene carA (SA1045), UniProt P99147, EC 6.3.5.5
  hydrogencarbonate + L-glutamine + 2 ATP + H2O = carbamoyl phosphate + L-glutamate + 2 ADP + phosphate + 2 H(+) [RHEA:18633]
  L-glutamine + H2O = L-glutamate + NH4(+) [RHEA:15889]
  Evidence for the pathway: by sequence model
Step 1 of 3: Carbamoyl phosphate synthase large chain, gene carB (SA1046), UniProt P63740, EC 6.3.4.16, 6.3.5.5
  hydrogencarbonate + L-glutamine + 2 ATP + H2O = carbamoyl phosphate + L-glutamate + 2 ADP + phosphate + 2 H(+) [RHEA:18633]
  hydrogencarbonate + NH4(+) + 2 ATP = carbamoyl phosphate + 2 ADP + phosphate + 2 H(+) [RHEA:18029]
  Cofactors: Mg(2+), Mn(2+)
  Function: Large subunit of the glutamine-dependent carbamoyl phosphate synthetase (CPSase). CPSase catalyzes the formation of carbamoyl phosphate from the ammonia moiety of glutamine, carbonate, and phosphate donated by ATP, constituting the first step of 2 biosynthetic pathways, one leading to arginine and/or urea and the other to pyrimidine nucleotides. The large subunit (synthetase) binds the substrates ammonia (free or transferred from glutamine from the small subunit), hydrogencarbonate and ATP and carries out an ATP-coupled ligase reaction, activating hydrogencarbonate by forming carboxy phosphate which reacts with ammonia to form carbamoyl phosphate.
  Evidence for the pathway: by sequence model
Step 2 of 3: Aspartate carbamoyltransferase catalytic subunit, gene pyrB (SA1043), UniProt P65618, EC 2.1.3.2
  carbamoyl phosphate + L-aspartate = N-carbamoyl-L-aspartate + phosphate + H(+) [RHEA:20013]
  Function: Catalyzes the condensation of carbamoyl phosphate and aspartate to form carbamoyl aspartate and inorganic phosphate, the committed step in the de novo pyrimidine nucleotide biosynthesis pathway.
  Evidence for the pathway: by sequence model
Step 3 of 3: Dihydroorotase, gene pyrC (SA1044), UniProt P65906, EC 3.5.2.3
  (S)-dihydroorotate + H2O = N-carbamoyl-L-aspartate + H(+) [RHEA:24296]
  Cofactors: Zn(2+)
  Function: Catalyzes the reversible cyclization of carbamoyl aspartate to dihydroorotate.
  Evidence for the pathway: by sequence model

Sub-pathway: UMP from orotate
Step 1 of 2: Orotate phosphoribosyltransferase, gene pyrE (SA1048), UniProt P99144, EC 2.4.2.10
  orotidine 5'-phosphate + diphosphate = orotate + 5-phospho-alpha-D-ribose 1-diphosphate [RHEA:10380]
  Cofactors: Mg(2+)
  Function: Catalyzes the transfer of a ribosyl phosphate group from 5-phosphoribose 1-diphosphate to orotate, leading to the formation of orotidine monophosphate (OMP).
  Evidence for the pathway: by sequence model
Step 2 of 2: Orotidine 5'-phosphate decarboxylase, gene pyrF (SA1047), UniProt P99145, EC 4.1.1.23
  orotidine 5'-phosphate + H(+) = UMP + CO2 [RHEA:11596]
  Evidence for the pathway: by sequence model

Pathway: UMP biosynthesis via de novo pathway (pyrimidine metabolism) in Staphylococcus aureus (strain N315).
